A lipid-related gene of Drosophila melanogaster (LIPID MAPS Proteome Database).

GO function: ATPase activity (IEA)
GO process: compound eye morphogenesis (IMP); compound eye photoreceptor development (IMP); flight (IMP); larval visceral muscle development (IMP); lipid particle transport along microtubule (IMP); lipid transport (IMP); locomotion (IMP); lumen formation, open tracheal system (IMP); membrane organization (IMP); microtubule anchoring (IGI); nuclear migration (IMP); nucleus localization (IGI); nucleus organization (IGI); tube morphogenesis (IMP)
GO component: cytoplasm (IDA); integral component of membrane (IEA); lipid particle (IDA); nuclear envelope (IDA); nuclear outer membrane (IDA); perinuclear region of cytoplasm (IDA)
Domains: KASH

This is klar, klarsicht (Drosophila melanogaster).